# Arginine:glycine amidinotransferase
Class: enzyme

Members:
- Arginine:glycine amidinotransferase: GATM (glycine amidinotransferase)